EC 4.1.2.27: sphinganine-1-phosphate aldolase (BRENDA) (part 3 of 4)
Reaction: sphinganine 1-phosphate = Phosphoethanolamine + palmitaldehyde

Reina, E.; Camacho, L.; Casas, J.; Van Veldhoven, P.P.; Fabrias, G. Determination of sphingosine-1-phosphate lyase activity by gas chromatography coupled to electron impact mass spectrometry (2012), Chem. Phys. Lipids, 165, 225-231.
Organisms: Mus musculus
Substrates and products: C17-sphinganine-1-phosphate -> phosphoethanolamine + pentadecanal; sphinganine 1-phosphate -> phosphoethanolamine + palmitaldehyde
Inhibitors (-): Deoxypyridoxine phosphate; FTY720 (produces an 82% inhibition at equimolar concentration with C17-sphinganine-1-phosphate)
KM: 0.006 mM for C17-sphinganine-1-phosphate (pH 7.4, 37°C)
Source tissue: embryonic fibroblast
Application: analysis (easy and sensitive procedure to determine sphingosine-1-phosphate lyase activity. The assay uses C17-sphinganine-1-phosphate as substrate and the aldehyde product, pentadecanal, is quantified as its pentafluorobenzyloxime derivative by GC/MS. Derivatization of pentadecanal is performed as a one-step reaction, and the oxime product is directly injected for GC/MS analysis without any further purification. Limit of detection is 281 fmol. The assay is linear with both protein concentration and incubation time up to 20 microg and 40 min, respectively)

Park, S.M.; Angel, C.E.; McIntosh, J.D.; Brooks, A.E.; Middleditch, M.; Chen, C.J.; Ruggiero, K.; Cebon, J.; Dunbar, P.R. Sphingosine-1-phosphate lyase is expressed by CD68(+) cells on the parenchymal side of marginal reticular cells in human lymph nodes (2014), Eur. J. Immunol., 44, 2425-2436.
Organisms: Homo sapiens
Source tissue: culture condition:CD68+ cell (the cells expressing sphingosine-1-phosphate lyase in the parenchyma o lymph nodes are CD68+ antigen-presenting cells. CD68+ antigen-presenting cells generated from human monocytes are able to internalize and irreversibly degrade sphingosine 1-phosphate); lymph node (sphingosine-1-phosphate lyase expression is almost exclusively restricted to cells on the parenchymal side of marginal reticular cells, consistent with a role in maintaining the S1P gradient between the sinuses and the parenchyma)

de la Garza-Rodea, A.S.; Baldwin, D.M.; Oskouian, B.; Place, R.F.; Bandhuvula, P.; Kumar, A.; Saba, J.D. Sphingosine phosphate lyase regulates myogenic differentiation via S1P receptor-mediated effects on myogenic microRNA expression (2014), FASEB J., 28, 506-519.
Organisms: Mus musculus
Protein: Sgpl1 (Q8R0X7)
Function: physiological function (a myoblast sphingosine-1-phosphate lyase-knockdown cell accumulates intracellular and extracellular sphingosine-1-phosphate and fails to form myotubes under conditions that normally stimulate myogenic differentiation. Under differentiation conditions, knockdown cells also demonstrate delayed induction of myogenic microRNAs, miR-1, miR-206, and miR-486. Knockdown cells successfully differentiate when treated with an S1P1 agonist, S1P2 antagonist, and combination treatments, which also increase myogenic miRNA levels. Knockdown cells transfected with mimics for miR-1 or miR-206 also overcome the differentiation block)
Source tissue: myoblast (sphingosine-1-phosphate lyase is induced during myoblast differentiation)
Names used: Sgpl1

Borowsky, A.D.; Bandhuvula, P.; Kumar, A.; Yoshinaga, Y.; Nefedov, M.; Fong, L.G.; Zhang, M.; Baridon, B.; Dillard, L.; de Jong, P.; Young, S.G.; West, D.B.; Saba, J.D. Sphingosine-1-phosphate lyase expression in embryonic and adult murine tissues (2012), J. Lipid Res., 53, 1920-1931.
Organisms: Mus musculus
Source tissue: arachnoid (high expression rate); B-lymphocyte (circulating T lymphocyte); central nervous system (high expression rate); choroid plexus (high expression rate); colon (colonic lymphoid aggregates); granulocyte; monocyte; neuron (of the olfactory bulb, cerebral cortex, midbrain, hindbrain, and cerebellum, high expression rate); Peyer's gland; spinal cord (high expression rate); splenocyte; stromal cell (thymic and splenic stromal cell); T-lymphocyte (circulating T lymphocyte); thymocyte (lowest expression detected); trigeminal ganglion (high expression rate)

Brizuela, L.; Ader, I.; Mazerolles, C.; Bocquet, M.; Malavaud, B.; Cuvillier, O. First evidence of sphingosine 1-phosphate lyase protein expression and activity downregulation in human neoplasm: implication for resistance to therapeutics in prostate cancer (2012), Mol. Cancer Ther., 11, 1841-1851.
Organisms: Homo sapiens
Function: physiological function (in C4-2B and PC-3 cells, silencing of sphingosine 1-phosphate lyase enhances survival after irradiation or chemotherapy by decreasing expression of proteins involved in sensing and repairing DNA damage or apoptosis, respectively. Enforced expression of sphingosine 1-phosphate lyase sensitizes cancer cells to irradiation or docetaxel by tilting the ceramide/sphingosine 1-phosphate balance toward cell death)
Source tissue: LNCAP-C4-2B cell (silencing of sphingosine 1-phosphate lyase enhances survival after irradiation or chemotherapy by decreasing expression of proteins involved in sensing and repairing DNA damage or apoptosis, respectively. Enforced expression of sphingosine 1-phosphate lyase sensitizes cancer cells to irradiation or docetaxel by tilting the ceramide/sphingosine 1-phosphate balance toward cell death); PC-3 cell (silencing of sphingosine 1-phosphate lyase enhances survival after irradiation or chemotherapy by decreasing expression of proteins involved in sensing and repairing DNA damage or apoptosis, respectively. Enforced expression of sphingosine 1-phosphate lyase sensitizes cancer cells to irradiation or docetaxel by tilting the ceramide/sphingosine 1-phosphate balance toward cell death); prostate (in fresh human prostatectomy specimens, a remarkable decrease in sphingosine 1-phosphate lyase enzymatic activity is found in tumor samples, as compared with normal adjacent tissues. A significant relationship between loss of sphingosine 1-phosphate lyase expression and higher Gleason score is confirmed. Sphingosine 1-phosphate lyase protein expression and activity are inversely correlated with those of sphingosine kinase-1, the enzyme producing sphingosine 1-phosphate. Sphingosine 1-phosphate lyase and sphingosine kinase expressions are independently predictive of aggressive cancer on tissue microarray)
Application: medicine (in fresh human prostatectomy specimens, a remarkable decrease in sphingosine 1-phosphate lyase enzymatic activity is found in tumor samples, as compared with normal adjacent tissues. A significant relationship between loss of sphingosine 1-phosphate lyase expression and higher Gleason score is confirmed. Sphingosine 1-phosphate lyase protein expression and activity are inversely correlated with those of sphingosine kinase-1, the enzyme producing sphingosine 1-phosphate. Sphingosine 1-phosphate lyase and sphingosine kinase expressions are independently predictive of aggressive cancer on tissue microarray)

Billich, A.; Baumruker, T.; Beerli, C.; Bigaud, M.; Bruns, C.; Calzascia, T.; Isken, A.; Kinzel, B.; Loetscher, E.; Metzler, B.; Mueller, M.; Nuesslein-Hildesheim, B.; Kleylein-Sohn, B. Partial deficiency of sphingosine-1-phosphate lyase confers protection in experimental autoimmune encephalomyelitis (2013), PLoS ONE, 8, e59630.
Organisms: Mus musculus
Function: physiological function (inducible sphingosine-1-phosphate lyase knockout mice featuring partial reduction of sphingosine-1-phosphate lyase activity are viable but feature profound reduction of peripheral T cells, similar to the constitutive knockout mice. While thymic T cell development in these mice appears normal, mature T cells are retained in thymus and lymph nodes, leading to reduced T cell numbers in spleen and blood, with a skewing towards increased proportions of memory T cells and T regulatory cells. The inducible knockout mice are protected in experimental autoimmune encephalomyelitis. T cell immigration into the CNS is profoundly reduced)
Application: medicine (inducible sphingosine-1-phosphate lyase knockout mice featuring partial reduction of sphingosine-1-phosphate lyase activity are viable but feature profound reduction of peripheral T cells, similar to the constitutive knockout mice. While thymic T cell development in these mice appears normal, mature T cells are retained in thymus and lymph nodes, leading to reduced T cell numbers in spleen and blood, with a skewing towards increased proportions of memory T cells and T regulatory cells. The inducible knockout mice are protected in experimental autoimmune encephalomyelitis. T cell immigration into the CNS is profoundly reduced)

Ceccom, J.; Loukh, N.; Lauwers-Cances, V.; Touriol, C.; Nicaise, Y.; Gentil, C.; Uro-Coste, E.; Pitson, S.; Maurage, C.A.; Duyckaerts, C.; Cuvillier, O.; Delisle, M.B. Reduced sphingosine kinase-1 and enhanced sphingosine 1-phosphate lyase expression demonstrate deregulated sphingosine 1-phosphate signaling in Alzheimers disease (2014), Acta Neuropathol. Commun., 2, 12 .
Organisms: Homo sapiens
Natural substrates and products: sphinganine 1-phosphate -> phosphoethanolamine + palmitaldehyde
Expression: up-regulated (enzyme expression is increased in brains of patients with Alzheimer's disease)
Source tissue: brain cortex cell line; hippocampus
Subunits: x * 75000, SDS-PAGE
Names used: sphingosine 1-phosphate lyase; SPL

Dinges, J.; Harris, C.M.; Wallace, G.A.; Argiriadi, M.A.; Queeney, K.L.; Perron, D.C.; Dominguez, E.; Kebede, T.; Desino, K.E.; Patel, H.; Vasudevan, A. Hit-to-lead evaluation of a novel class of sphingosine 1-phosphate lyase inhibitors (2016), Bioorg. Med. Chem. Lett., 26, 2297-2302 .
Organisms: Homo sapiens
Natural substrates and products: sphinganine 1-phosphate -> phosphoethanolamine + palmitaldehyde
Cofactors: pyridoxal 5'-phosphate
Inhibitors (-): 2-acetyl-4-(1R,2S,3R,4-tetrahydroxybutyl)-1H-imidazole; 4'-deoxypyridoxine; 5-cyclopropyl-N-[2-[(4-ethoxy-2,5-dimethylbenzyl)amino]-1-(4-fluorophenyl)ethyl]-1,2-oxazole-3-carboxamide; 5-cyclopropyl-N-[2-[(4-methoxy-2,5-dimethylbenzyl)amino]-1-phenylethyl]-1,2-oxazole-3-carboxamide; 5-methoxy-N-[2-[(4-methoxy-2,5-dimethylbenzyl)amino]-1-phenylethyl]-1,2-oxazole-3-carboxamide; benzylphthalazine; N-(2-[[2,5-dimethyl-4-(2,2,2-trifluoroethoxy)benzyl]amino]-1-phenylethyl)-5-methyl-1,2-oxazole-3-carboxamide; N-(2-[[2,5-dimethyl-4-(pyridin-4-ylmethoxy)benzyl]amino]-1-phenylethyl)-5-methyl-1,2-oxazole-3-carboxamide; N-(2-[[4-methoxy-2-methyl-5-(trifluoromethyl)benzyl]amino]-1-phenylethyl)-5-methyl-1,2-oxazole-3-carboxamide; N-[1-(4-fluorophenyl)-2-[(4-methoxy-2,5-dimethylbenzyl)amino]ethyl]-5-methyl-1,2-oxazole-3-carboxamide; N-[1-[3-(4-amino-4-oxobutyl)phenyl]-2-[(4-methoxy-2,5-dimethylbenzyl)amino]ethyl]-5-methyl-1,2-oxazole-3-carboxamide; N-[1-[4-(3-hydroxyprop-1-yn-1-yl)phenyl]-2-[(4-methoxy-2,5-dimethylbenzyl)amino]ethyl]-5-methyl-1,2-oxazole-3-carboxamide; N-[1-[4-(4-amino-4-oxobutyl)phenyl]-2-[(4-methoxy-2,5-dimethylbenzyl)amino]ethyl]-5-methyl-1,2-oxazole-3-carboxamide; N-[2-[(4-butoxy-2,5-dimethylbenzyl)amino]-1-phenylethyl]-5-methyl-1,2-oxazole-3-carboxamide; N-[2-[(4-ethoxy-2,5-dimethylbenzyl)amino]-1-phenylethyl]-5-methyl-1,2-oxazole-3-carboxamide; N-[2-[(4-methoxy-2,5-dimethylbenzyl)amino]-1-(2-methoxyphenyl)ethyl]-5-methyl-1,2-oxazole-3-carboxamide; N-[2-[(4-methoxy-2,5-dimethylbenzyl)amino]-1-(3-methoxyphenyl)ethyl]-5-methyl-1,2-oxazole-3-carboxamide; N-[2-[(4-methoxy-2,5-dimethylbenzyl)amino]-1-(4-methoxyphenyl)ethyl]-5-methyl-1,2-oxazole-3-carboxamide; N-[2-[(4-methoxy-2,5-dimethylbenzyl)amino]-1-phenylethyl]-1,2-oxazole-3-carboxamide; N-[2-[(4-methoxy-2,5-dimethylbenzyl)amino]-1-phenylethyl]-3-methyl-1,2-oxazole-5-carboxamide; N-[2-[(4-methoxy-2,5-dimethylbenzyl)amino]-1-phenylethyl]-5-methyl-1,2-oxazole-3-carboxamide; N-[2-[(4-methoxy-2,5-dimethylbenzyl)amino]-1-[4-(pyridin-4-yl)phenyl]ethyl]-5-methyl-1,2-oxazole-3-carboxamide; N-[2-[(4-methoxybenzyl)amino]-1-phenylethyl]-5-methyl-1,2-oxazole-3-carboxamide
IC50: 0.00012 mM for N-[2-[(4-butoxy-2,5-dimethylbenzyl)amino]-1-phenylethyl]-5-methyl-1,2-oxazole-3-carboxamide (pH and temperature not specified in the publication); 0.00015 mM for N-[1-[4-(3-hydroxyprop-1-yn-1-yl)phenyl]-2-[(4-methoxy-2,5-dimethylbenzyl)amino]ethyl]-5-methyl-1,2-oxazole-3-carboxamide (pH and temperature not specified in the publication); 0.00015 mM for N-[1-[4-(4-amino-4-oxobutyl)phenyl]-2-[(4-methoxy-2,5-dimethylbenzyl)amino]ethyl]-5-methyl-1,2-oxazole-3-carboxamide (pH and temperature not specified in the publication); 0.00026 mM for N-[2-[(4-ethoxy-2,5-dimethylbenzyl)amino]-1-phenylethyl]-5-methyl-1,2-oxazole-3-carboxamide (pH and temperature not specified in the publication); 0.00059 mM for N-(2-[[2,5-dimethyl-4-(2,2,2-trifluoroethoxy)benzyl]amino]-1-phenylethyl)-5-methyl-1,2-oxazole-3-carboxamide (pH and temperature not specified in the publication); 0.00072 mM for N-[1-(4-fluorophenyl)-2-[(4-methoxy-2,5-dimethylbenzyl)amino]ethyl]-5-methyl-1,2-oxazole-3-carboxamide (pH and temperature not specified in the publication); 0.00073 mM for 5-cyclopropyl-N-[2-[(4-methoxy-2,5-dimethylbenzyl)amino]-1-phenylethyl]-1,2-oxazole-3-carboxamide (pH and temperature not specified in the publication); 0.00085 mM for N-[2-[(4-methoxy-2,5-dimethylbenzyl)amino]-1-[4-(pyridin-4-yl)phenyl]ethyl]-5-methyl-1,2-oxazole-3-carboxamide (pH and temperature not specified in the publication); 0.001 mM for N-(2-[[2,5-dimethyl-4-(pyridin-4-ylmethoxy)benzyl]amino]-1-phenylethyl)-5-methyl-1,2-oxazole-3-carboxamide (pH and temperature not specified in the publication); 0.001 mM for N-[2-[(4-methoxy-2,5-dimethylbenzyl)amino]-1-phenylethyl]-5-methyl-1,2-oxazole-3-carboxamide (pH and temperature not specified in the publication); 0.0012 mM for N-(2-[[4-methoxy-2-methyl-5-(trifluoromethyl)benzyl]amino]-1-phenylethyl)-5-methyl-1,2-oxazole-3-carboxamide (pH and temperature not specified in the publication); 0.0038 mM for N-[2-[(4-methoxy-2,5-dimethylbenzyl)amino]-1-phenylethyl]-3-methyl-1,2-oxazole-5-carboxamide (pH and temperature not specified in the publication); 0.0046 mM for 5-cyclopropyl-N-[2-[(4-ethoxy-2,5-dimethylbenzyl)amino]-1-(4-fluorophenyl)ethyl]-1,2-oxazole-3-carboxamide (pH and temperature not specified in the publication); 0.005 mM for N-[2-[(4-methoxy-2,5-dimethylbenzyl)amino]-1-(4-methoxyphenyl)ethyl]-5-methyl-1,2-oxazole-3-carboxamide (pH and temperature not specified in the publication); 0.0064 mM for N-[2-[(4-methoxy-2,5-dimethylbenzyl)amino]-1-phenylethyl]-1,2-oxazole-3-carboxamide (pH and temperature not specified in the publication); 0.0073 mM for N-[2-[(4-methoxy-2,5-dimethylbenzyl)amino]-1-(3-methoxyphenyl)ethyl]-5-methyl-1,2-oxazole-3-carboxamide (pH and temperature not specified in the publication); 0.0092 mM for 5-methoxy-N-[2-[(4-methoxy-2,5-dimethylbenzyl)amino]-1-phenylethyl]-1,2-oxazole-3-carboxamide (pH and temperature not specified in the publication); 0.0096 mM for N-[1-[3-(4-amino-4-oxobutyl)phenyl]-2-[(4-methoxy-2,5-dimethylbenzyl)amino]ethyl]-5-methyl-1,2-oxazole-3-carboxamide (pH and temperature not specified in the publication); 0.05 mM for N-[2-[(4-methoxy-2,5-dimethylbenzyl)amino]-1-(2-methoxyphenyl)ethyl]-5-methyl-1,2-oxazole-3-carboxamide (IC50 above 0.05 mM, pH and temperature not specified in the publication); 0.05 mM for N-[2-[(4-methoxybenzyl)amino]-1-phenylethyl]-5-methyl-1,2-oxazole-3-carboxamide (IC50 above 0.05 mM, pH and temperature not specified in the publication)
Names used: S1P lyase; sphingosine 1-phosphate lyase

Sanllehi, P.; Casasampere, M.; Abad, J.L.; Fabrias, G.; Lopez, O.; Bujons, J.; Casas, J.; Delgado, A. The first fluorogenic sensor for sphingosine-1-phosphate lyase activity in intact cells (2017), Chem. Commun. (Camb.), 53, 5441-5444 .
Organisms: Homo sapiens
Protein: SGPL1 (O95470)
Natural substrates and products: sphinganine 1-phosphate -> phosphoethanolamine + palmitaldehyde
Substrates and products: (2S,3R,4E)-2-ammonio-3-hydroxy-7-((2-oxo-2H-chromen-7-yl)oxy)hept-4-en-1-yl hydrogenphosphate -> ? (i.e. RBM77); (2S,3R,5E)-2-ammonio-3-hydroxy-7-((2-oxo-2H-chromen-7-yl)oxy)hept-5-en-1-yl hydrogenphosphate -> ? (i.e. RBM148)
Source tissue: HEK-293T cell
Names used: S1PL; sphingosine-1-phosphate lyase

Suh, J.H.; Eltanawy, A.; Rangan, A.; Saba, J.D. A facile stable-isotope dilution method for determination of sphingosine phosphate lyase activity (2016), Chem. Phys. Lipids, 194, 101-109 .
Organisms: Homo sapiens, Mus musculus
Natural substrates and products: sphinganine 1-phosphate => phosphoethanolamine + palmitaldehyde [Mus musculus, Homo sapiens]
Substrates and products: sphinganine 1-phosphate => phosphoethanolamine + palmitaldehyde [Mus musculus, Homo sapiens]
Localisation: endoplasmic reticulum [Mus musculus, Homo sapiens]
Source tissue: fibroblast [Homo sapiens]; HEK-293T cell [Homo sapiens]; small intestine [Mus musculus]
Names used: sphingosine phosphate lyase [Mus musculus, Homo sapiens]; SPL [Mus musculus, Homo sapiens]

Sanllehi, P.; Abad, J.L.; Casas, J.; Delgado, A. Inhibitors of sphingosine-1-phosphate metabolism (sphingosine kinases and sphingosine-1-phosphate lyase) (2016), Chem. Phys. Lipids, 197, 69-81 .
Organisms: Homo sapiens
Natural substrates and products: sphinganine 1-phosphate => phosphoethanolamine + palmitaldehyde
Cofactors: pyridoxal 5'-phosphate (dependent on)
Inhibitors (-): 1-benzyl-4-[(3R)-4-(5-cyanopyridin-2-yl)-3-methylpiperazin-1-yl]phthalazine-6-carbonitrile; 1-deoxydihydrosphingosine 1-phosphonate (competitive inhibitor); 2-vinylsphinganine 1-phosphate; 4-amino-N-[4-(1H-imidazol-1-yl)benzyl]-5-oxo-2-(piperidin-1-yl)-8-(tetrahydrofuran-2-ylmethyl)-5,8-dihydropyrido[2,3-d]pyrimidine-6-carboxamide; 4-deoxypyridoxine; 6-[(2R)-4-(4-benzyl-7-chlorophthalazin-1-yl)-2-methylpiperazin-1-yl]pyridine-3-carbonitrile; 6-[(2R)-4-(4-benzylphthalazin-1-yl)-2-methylpiperazin-1-yl]pyridine-3-carbonitrile; FTY720; not inhibited by (S)-FTY720P
Ki: 0.005 mM for 1-deoxydihydrosphingosine 1-phosphonate (pH and temperature not specified in the publication)
IC50: 0.0024 mM for 2-vinylsphinganine 1-phosphate (pH and temperature not specified in the publication); 0.0524 mM for FTY720 (pH and temperature not specified in the publication)
Localisation: endoplasmic reticulum
Names used: sphingosine-1-phosphate lyase; SPL

Sanllehi, P.; Abad, J.L.; Bujons, J.; Casas, J.; Delgado, A. Studies on the inhibition of sphingosine-1-phosphate lyase by stabilized reaction intermediates and stereodefined azido phosphates (2016), Eur. J. Med. Chem., 123, 905-915 .
Organisms: Homo sapiens, Symbiobacterium thermophilum
Natural substrates and products: sphinganine 1-phosphate => phosphoethanolamine + palmitaldehyde [Homo sapiens, Symbiobacterium thermophilum]
Substrates and products: RBM13 -> ? [Homo sapiens, Symbiobacterium thermophilum]
Cofactors: pyridoxal 5'-phosphate [Homo sapiens, Symbiobacterium thermophilum]
Inhibitors (-): (2R,3R)-2-azido-3-hydroxyoctadecyl phosphate [Homo sapiens, Symbiobacterium thermophilum]; (2R,3R,4E)-2-azido-3-hydroxyoctadec-4-en-1-yl phosphate [Homo sapiens, Symbiobacterium thermophilum]; (2R,3S)-2-azido-3-hydroxyoctadecyl phosphate [Homo sapiens, Symbiobacterium thermophilum]; (2R,3S,4E)-2-azido-3-hydroxyoctadec-4-en-1-yl phosphate [Homo sapiens, Symbiobacterium thermophilum]; (2S,3R)-2-azido-3-hydroxyoctadecyl phosphate [Homo sapiens, Symbiobacterium thermophilum]; (2S,3R,4E)-2-azido-3-hydroxyoctadec-4-en-1-yl phosphate [Homo sapiens, Symbiobacterium thermophilum]; (2S,3S)-2-azido-3-hydroxyoctadecyl phosphate [Homo sapiens, Symbiobacterium thermophilum]; (2S,3S,4E)-2-azido-3-hydroxyoctadec-4-en-1-yl phosphate [Homo sapiens, Symbiobacterium thermophilum]; 1-deoxysphinganine 1-phosphonate [Homo sapiens, Symbiobacterium thermophilum]; 2-vinyldihydrosphingosine 1-phosphate [Homo sapiens, Symbiobacterium thermophilum]; 4-deoxypyridoxine [Homo sapiens, Symbiobacterium thermophilum]; FTY720 [Homo sapiens, Symbiobacterium thermophilum]; phosphopyridoxyl sphinganine 1-phosphate [Homo sapiens, Symbiobacterium thermophilum]; phosphopyridoxyl sphingosine 1-phosphate [Homo sapiens, Symbiobacterium thermophilum]
Ki: 0.005 mM for 1-deoxysphinganine 1-phosphonate (at pH 10.6 and 37°C) [Homo sapiens, Symbiobacterium thermophilum]; 0.0056 mM for (2R,3S,4E)-2-azido-3-hydroxyoctadec-4-en-1-yl phosphate (at pH 10.6 and 37°C) [Homo sapiens]; 0.0063 mM for (2R,3S)-2-azido-3-hydroxyoctadecyl phosphate (at pH 10.6 and 37°C) [Homo sapiens]; 0.0091 mM for (2S,3R,4E)-2-azido-3-hydroxyoctadec-4-en-1-yl phosphate (at pH 10.6 and 37°C) [Homo sapiens]; 0.0164 mM for (2S,3S)-2-azido-3-hydroxyoctadecyl phosphate (at pH 10.6 and 37°C) [Homo sapiens]; 0.0175 mM for (2R,3R,4E)-2-azido-3-hydroxyoctadec-4-en-1-yl phosphate (at pH 10.6 and 37°C) [Homo sapiens]; 0.019 mM for (2S,3R)-2-azido-3-hydroxyoctadecyl phosphate (at pH 10.6 and 37°C) [Homo sapiens]; 0.0204 mM for (2S,3S,4E)-2-azido-3-hydroxyoctadec-4-en-1-yl phosphate (at pH 10.6 and 37°C) [Homo sapiens]; 0.0367 mM for (2R,3R)-2-azido-3-hydroxyoctadecyl phosphate (at pH 10.6 and 37°C) [Homo sapiens]
IC50: 0.0024 mM for 2-vinyldihydrosphingosine 1-phosphate (at pH 10.6 and 37°C) [Homo sapiens, Symbiobacterium thermophilum]; 0.0052 mM for (2R,3S,4E)-2-azido-3-hydroxyoctadec-4-en-1-yl phosphate (at pH 10.6 and 37°C) [Homo sapiens]; 0.0101 mM for (2S,3R,4E)-2-azido-3-hydroxyoctadec-4-en-1-yl phosphate (at pH 10.6 and 37°C) [Homo sapiens]; 0.0108 mM for (2R,3S)-2-azido-3-hydroxyoctadecyl phosphate (at pH 10.6 and 37°C) [Homo sapiens]; 0.0117 mM for (2R,3R,4E)-2-azido-3-hydroxyoctadec-4-en-1-yl phosphate (at pH 10.6 and 37°C) [Symbiobacterium thermophilum]; 0.0129 mM for (2S,3R,4E)-2-azido-3-hydroxyoctadec-4-en-1-yl phosphate (at pH 10.6 and 37°C) [Symbiobacterium thermophilum]; 0.0138 mM for (2R,3S,4E)-2-azido-3-hydroxyoctadec-4-en-1-yl phosphate (at pH 10.6 and 37°C) [Symbiobacterium thermophilum]; 0.016 mM for (2S,3S,4E)-2-azido-3-hydroxyoctadec-4-en-1-yl phosphate (at pH 10.6 and 37°C) [Symbiobacterium thermophilum]; 0.0218 mM for (2S,3S)-2-azido-3-hydroxyoctadecyl phosphate (at pH 10.6 and 37°C) [Homo sapiens]; 0.0229 mM for (2R,3R,4E)-2-azido-3-hydroxyoctadec-4-en-1-yl phosphate (at pH 10.6 and 37°C) [Homo sapiens]; 0.0243 mM for (2R,3R)-2-azido-3-hydroxyoctadecyl phosphate (at pH 10.6 and 37°C) [Symbiobacterium thermophilum]; 0.025 mM for (2R,3S)-2-azido-3-hydroxyoctadecyl phosphate (at pH 10.6 and 37°C) [Symbiobacterium thermophilum]; 0.0257 mM for (2S,3R)-2-azido-3-hydroxyoctadecyl phosphate (at pH 10.6 and 37°C) [Homo sapiens, Symbiobacterium thermophilum]; 0.0272 mM for (2S,3S)-2-azido-3-hydroxyoctadecyl phosphate (at pH 10.6 and 37°C) [Symbiobacterium thermophilum]; 0.0283 mM for (2R,3R)-2-azido-3-hydroxyoctadecyl phosphate (at pH 10.6 and 37°C) [Homo sapiens]; 0.0288 mM for (2S,3S,4E)-2-azido-3-hydroxyoctadec-4-en-1-yl phosphate (at pH 10.6 and 37°C) [Homo sapiens]; 0.047 mM for phosphopyridoxyl sphinganine 1-phosphate (at pH 10.6 and 37°C) [Symbiobacterium thermophilum]; 0.0524 mM for FTY720 (at pH 10.6 and 37°C) [Homo sapiens, Symbiobacterium thermophilum]; 0.0534 mM for phosphopyridoxyl sphingosine 1-phosphate (at pH 10.6 and 37°C) [Symbiobacterium thermophilum]; 0.0811 mM for phosphopyridoxyl sphinganine 1-phosphate (at pH 10.6 and 37°C) [Homo sapiens]; 0.089 mM for phosphopyridoxyl sphingosine 1-phosphate (at pH 10.6 and 37°C) [Homo sapiens]
Localisation: endoplasmic reticulum [Homo sapiens]
Names used: S1PL [Homo sapiens, Symbiobacterium thermophilum]; sphingosine-1-phosphate lyase [Homo sapiens, Symbiobacterium thermophilum]

Hahn, C.; Tyka, K.; Saba, J.D.; Lenzen, S.; Gurgul-Convey, E. Overexpression of sphingosine-1-phosphate lyase protects insulin-secreting cells against cytokine toxicity (2017), J. Biol. Chem., 292, 20292-20304 .
Organisms: Rattus norvegicus
Natural substrates and products: sphinganine 1-phosphate => phosphoethanolamine + palmitaldehyde
Function: physiological function (enzyme overexpression reduces cytokine-induced endoplasmic reticulum stress, regulates Ca2+ homeostasis and Bcl2-associated death promotor phosphorylation in INS1E cells, and protects against cytokine-mediated inhibition of cell proliferation and caspase-3 activation in insulin-secreting INS1E cells)
Source tissue: brain; heart; INS-1E cell; intestine; kidney; liver; pancreas; pancreatic islet; skeletal muscle; spleen; testis
Subunits: x * 60000, SDS-PAGE
Names used: S1P lyase; sphingosine-1-phosphate lyase; SPL

Zamora-Pineda, J.; Kumar, A.; Suh, J.H.; Zhang, M.; Saba, J.D. Dendritic cell sphingosine-1-phosphate lyase regulates thymic egress (2016), J. Exp. Med., 213, 2773-2791 .
Organisms: Mus musculus
Natural substrates and products: sphinganine 1-phosphate -> phosphoethanolamine + palmitaldehyde
Function: physiological function (enzyme expression in mature T cells contributes to efficient thymic egress)
Source tissue: blood; culture condition:CD11c+ cell; culture condition:CD4+ cell; dendritic cell; liver; spleen; thymic epithelium; thymus
Subunits: x * 55000, SDS-PAGE
Names used: S1P lyase; sphingosine-1-phosphate lyase; SPL

McLean, C.J.; Marles-Wright, J.; Custodio, R.; Lowther, J.; Kennedy, A.J.; Pollock, J.; Clarke, D.J.; Brown, A.R.; Campopiano, D.J. Characterization of homologous sphingosine-1-phosphate lyase isoforms in the bacterial pathogen Burkholderia pseudomallei (2017), J. Lipid Res., 58, 137-150 .
Organisms: Burkholderia pseudomallei, Burkholderia pseudomallei K96243
Protein: BPSS2021 (Q63IP8) [Burkholderia pseudomallei, Burkholderia pseudomallei K96243]
Natural substrates and products: sphinganine 1-phosphate => phosphoethanolamine + palmitaldehyde [Burkholderia pseudomallei, Burkholderia pseudomallei K96243]
Substrates and products: (2E)-hexadecenal + semicarbazide -> (2E)-hexadecenal semicarbazone [Burkholderia pseudomallei, Burkholderia pseudomallei K96243]; D-erythrosphingosine -> ? (8% activity compared to sphinganine 1-phosphate) [Burkholderia pseudomallei, Burkholderia pseudomallei K96243]
Cofactors: pyridoxal 5'-phosphate [Burkholderia pseudomallei]
KM: 0.0194 mM for (2E)-hexadecenal (at pH 7.5 and 37°C) [Burkholderia pseudomallei]; 0.0482 mM for sphinganine 1-phosphate (at pH 7.5 and 37°C) [Burkholderia pseudomallei]
kcat: 0.015 s-1 for sphinganine 1-phosphate (at pH 7.5 and 37°C) [Burkholderia pseudomallei]; 0.22 s-1 for (2E)-hexadecenal (at pH 7.5 and 37°C) [Burkholderia pseudomallei]
kcat/KM: 0.32 mM-1 s-1 for sphinganine 1-phosphate (at pH 7.5 and 37°C) [Burkholderia pseudomallei]
Variants: K271A (inactive) [Burkholderia pseudomallei]
Crystal structure: hanging drop vapor diffusion method, using 20% (w/v) polypropylene glycol 400 and 10% (v/v) 1-propanol [Burkholderia pseudomallei]
Cloning: expressed in Escherichia coli BL21(DE3) cells [Burkholderia pseudomallei]
Purification: Ni-NTA resin column chromatography and Superdex S-200 gel filtration [Burkholderia pseudomallei]
Names used: S1P lyase [Burkholderia pseudomallei]; S1PL [Burkholderia pseudomallei]; S1PL2021 [Burkholderia pseudomallei]; sphingosine-1-phosphate lyase [Burkholderia pseudomallei]

Weiler, S.; Braendlin, N.; Beerli, C.; Bergsdorf, C.; Schubart, A.; Srinivas, H.; Oberhauser, B.; Billich, A. Orally active 7-substituted [(4-benzylphthalazin-1-yl)-2-methylpiperazin-1-yl]nicotinonitriles as active-site inhibitors of sphingosine 1-phosphate lyase for the treatment of multiple sclerosis (2014), J. Med. Chem., 57, 5074-5084 .
Organisms: Homo sapiens
Protein: SGPL1 (O95470)
Natural substrates and products: sphinganine 1-phosphate -> phosphoethanolamine + palmitaldehyde
Inhibitors (-): (R)-1-benzyl-4-(3-methyl-4-(5-(trifluoromethyl)pyridin-2-yl)-piperazin-1-yl)phthalazine; (R)-1-benzyl-4-(3-methyl-4-(5-nitropyridin-2-yl)piperazin-1-yl)-phthalazine; (R)-1-benzyl-4-(4-(5-cyanopyridin-2-yl)-3-methylpiperazin-1-yl)phthalazine-6-carbonitrile; (R)-4-benzyl-1-(4-(5-cyanopyridin-2-yl)-3-methylpiperazin-1-yl)phthalazine-6-carbonitrile; (R)-6-(2-methyl-4-(4-phenethylphthalazin-1-yl)piperazin-1-yl)nicotinonitrile; (R)-6-(2-methyl-4-(4-phenylphthalazin-1-yl)piperazin-1-yl)-nicotinonitrile; (R)-6-(4-(4-benzyl-6-(trifluoromethyl)phthalazin-1-yl)-2-methylpiperazin-1-yl)nicotinonitrile; (R)-6-(4-(4-benzyl-6-chlorophthalazin-1-yl)-2-methylpiperazin-1-yl)nicotinonitrile; (R)-6-(4-(4-benzyl-7-(trifluoromethyl)phthalazin-1-yl)-2-methylpiperazin-1-yl)nicotinonitrile; (R)-6-(4-(4-benzyl-7-chlorophthalazin-1-yl)-2-methylpiperazin-1-yl)nicotinonitrile; (R)-6-(4-(4-benzylphthalazin-1-yl)-2-ethylpiperazin-1-yl)nicotinonitrile; (R)-6-(4-(4-benzylphthalazin-1-yl)-2-isopropylpiperazin-1-yl)-nicotinonitrile; (R)-6-(4-(4-benzylphthalazin-1-yl)-2-methylpiperazin-1-yl)-nicotinic acid; (R)-6-(4-(4-chlorophthalazin-1-yl)-2-methylpiperazin-1-yl)-nicotinonitrile; (S)-6-(4-(4-benzylphthalazin-1-yl)-2-(hydroxymethyl)piperazin-1-yl)nicotinonitrile; 2-acetyl-4-tetrahydroxybutylimidazole; 6-[(2R)-4-(4-benzylphthalazin-1-yl)-2-methylpiperazin-1-yl]pyridine-3-carbonitrile; 6-[4-(4-benzylphthalazin-1-yl)piperazin-1-yl]pyridine-3-carbonitrile; deoxypyridoxine; ethyl 6-[(2R)-4-(4-benzylphthalazin-1-yl)-2-methylpiperazin-1-yl]pyridine-3-carboxylate; FTY720; LX2931; [(4-benzylphthalazin-1-yl)-2-methylpiperazin-1-yl]nicotinonitrile
IC50: 0.000024 mM for (R)-1-benzyl-4-(4-(5-cyanopyridin-2-yl)-3-methylpiperazin-1-yl)phthalazine-6-carbonitrile (at pH 7.4 and 25°C); 0.0001 mM for (R)-6-(4-(4-benzyl-7-(trifluoromethyl)phthalazin-1-yl)-2-methylpiperazin-1-yl)nicotinonitrile (at pH 7.4 and 25°C); 0.00021 mM for (R)-6-(4-(4-benzyl-7-chlorophthalazin-1-yl)-2-methylpiperazin-1-yl)nicotinonitrile (at pH 7.4 and 25°C); 0.00074 mM for (R)-1-benzyl-4-(3-methyl-4-(5-nitropyridin-2-yl)piperazin-1-yl)-phthalazine (at pH 7.4 and 25°C); 0.0013 mM for (R)-4-benzyl-1-(4-(5-cyanopyridin-2-yl)-3-methylpiperazin-1-yl)phthalazine-6-carbonitrile (at pH 7.4 and 25°C); 0.0017 mM for (R)-6-(4-(4-benzylphthalazin-1-yl)-2-ethylpiperazin-1-yl)nicotinonitrile (at pH 7.4 and 25°C); 0.0023 mM for (R)-6-(4-(4-benzyl-6-chlorophthalazin-1-yl)-2-methylpiperazin-1-yl)nicotinonitrile (at pH 7.4 and 25°C); 0.0024 mM for 6-[(2R)-4-(4-benzylphthalazin-1-yl)-2-methylpiperazin-1-yl]pyridine-3-carbonitrile (at pH 7.4 and 25°C); 0.0025 mM for (R)-6-(4-(4-benzylphthalazin-1-yl)-2-isopropylpiperazin-1-yl)-nicotinonitrile (at pH 7.4 and 25°C); 0.0034 mM for ethyl 6-[(2R)-4-(4-benzylphthalazin-1-yl)-2-methylpiperazin-1-yl]pyridine-3-carboxylate (at pH 7.4 and 25°C); 0.012 mM for (R)-6-(4-(4-benzyl-6-(trifluoromethyl)phthalazin-1-yl)-2-methylpiperazin-1-yl)nicotinonitrile (at pH 7.4 and 25°C); 0.03 mM for (R)-1-benzyl-4-(3-methyl-4-(5-(trifluoromethyl)pyridin-2-yl)-piperazin-1-yl)phthalazine (at pH 7.4 and 25°C); 0.03 mM for (R)-6-(2-methyl-4-(4-phenethylphthalazin-1-yl)piperazin-1-yl)nicotinonitrile (at pH 7.4 and 25°C); 0.03 mM for (R)-6-(2-methyl-4-(4-phenylphthalazin-1-yl)piperazin-1-yl)-nicotinonitrile (IC50 above 0.03 mM, at pH 7.4 and 25°C); 0.03 mM for (R)-6-(4-(4-benzylphthalazin-1-yl)-2-methylpiperazin-1-yl)-nicotinic acid (IC50 above 0.03 mM, at pH 7.4 and 25°C); 0.03 mM for (R)-6-(4-(4-chlorophthalazin-1-yl)-2-methylpiperazin-1-yl)-nicotinonitrile (IC50 above 0.03 mM, at pH 7.4 and 25°C); 0.03 mM for (S)-6-(4-(4-benzylphthalazin-1-yl)-2-(hydroxymethyl)piperazin-1-yl)nicotinonitrile (IC50 above 0.03 mM, at pH 7.4 and 25°C); 0.03 mM for 6-[(2R)-4-(4-benzylphthalazin-1-yl)-2-methylpiperazin-1-yl]pyridine-3-carbonitrile (IC50 above 0.03 mM, at pH 7.4 and 25°C); 0.03 mM for 6-[4-(4-benzylphthalazin-1-yl)piperazin-1-yl]pyridine-3-carbonitrile (IC50 above 0.03 mM, at pH 7.4 and 25°C)
Subunits: homodimer
Crystal structure: in complex with (R)-6-(4-(4-benzyl-7-chlorophthalazin-1-yl)-2-methylpiperazin-1-yl)nicotinonitrile, hanging drop vapor diffusion method
Cloning: expressed in Sf9 insect cells
Purification: Ni-NTA column chromatography and Superdex 200 gel filtration
Names used: S1P lyase; S1PL; sphingosine 1-phosphate lyase

Ohtoyo, M.; Tamura, M.; Machinaga, N.; Muro, F.; Hashimoto, R. Sphingosine 1-phosphate lyase inhibition by 2-acetyl-4-(tetrahydroxybutyl)imidazole (THI) under conditions of vitamin B6 deficiency (2015), Mol. Cell. Biochem., 400, 125-133 .
Organisms: Mus musculus
Natural substrates and products: sphinganine 1-phosphate -> phosphoethanolamine + palmitaldehyde
Cofactors: pyridoxal 5'-phosphate
Inhibitors (-): 2-acetyl-4-(tetrahydroxybutyl)imidazole (the enzyme is inhibited indirectly by 2-acetyl-4-(tetrahydroxybutyl)imidazole under conditions of vitamin B6 deficiency); 4-deoxypyridoxine
Source tissue: IT-79MTNC3 cell
Names used: sphingosine 1-phosphate lyase; SPL